Sulfobromophthalein
Danio rerio, Comparative Toxicogenomics Database, MeSH D013448

Interactions in context:
- Cyclosporine inhibits the reaction [SLCO1D1 protein results in increased uptake of Sulfobromophthalein] (PMID 34990119)
- SLCO1D1 protein results in increased uptake of Sulfobromophthalein (PMID 34990119)

Effects on cell and tissue processes:
- Sulfobromophthalein affects embryo development, in Embryo, Nonmammalian (PMID 34990119)
- Sulfobromophthalein promotes the reaction [bromoxynil affects embryo development], in Embryo, Nonmammalian (PMID 34990119)
- Sulfobromophthalein promotes the reaction [Diclofenac affects embryo development], in Embryo, Nonmammalian (PMID 34990119)
- [Sulfobromophthalein co-treated with Carbamazepine] results in decreased hatching, in Embryo, Nonmammalian (PMID 34990119)
- Sulfobromophthalein results in decreased hatching, in Embryo, Nonmammalian (PMID 34990119)
